Organism: Listeria monocytogenes EGD-e
Source: RegPrecise 3
Regulator type: Transcription factor
Regulation mode: repressor
Size: 6 genes in 2 operons
Method: comparative genomics reconstruction; positions are relative to the first gene's start codon

Regulated operons:
Operon nrdA-nrdB-lin2257-lin2256
  Sites: CTACTAAATATAGAAA at -366 (score 4.3); ATACTATATATAGTAT at -174 (score 6)
  nrdA (lmo2155): Ribonucleotide reductase of class Ia (aerobic), alpha subunit (EC 1.17.4.1)
  nrdB (lmo2154): Ribonucleotide reductase of class Ia (aerobic), beta subunit (EC 1.17.4.1)
  lin2257 (lmo2153): flavodoxin
  lin2256 (lmo2152): thioredoxin
Operon nrdD-nrdG
  Sites: AAACTTCATCTTGTGT at -61 (score 4); ACACAATATATAGTTA at -29 (score 5.4)
  nrdD (lmo0279): Ribonucleotide reductase of class III (anaerobic), large subunit (EC 1.17.4.2)
  nrdG (lmo0280): Ribonucleotide reductase of class III (anaerobic), activating protein (EC 1.97.1.4)

Regulon: NrdR regulon
Biological process: Deoxyribonucleotide biosynthesis
Effector: Deoxyribonucleotides
Regulator family: NrdR
Regulator locus tag: lmo1562
Regulog: NrdR - Listeriaceae
